RPLP0P2 (Homo sapiens): relations recorded in Comparative Toxicogenomics Database

RPLP0P2 is affected by Aflatoxin B2 alpha [PMID 30157460]; Didecyldimethylammonium [PMID 32763356]; benzo[a]pyrene [PMID 27901495]; ethylparaben [PMID 37690743]; methylisothiazolinone [PMID 31629900]; perfluorooctanoic acid [PMID 36326898]; sodium arsenite [PMID 25879800, 34032870].